Emedastine Drug Metabolism Action Pathway (SMP0143507)

Organism: Homo sapiens
Category: Metabolite Pathway / Drug Action

Compounds and other labels in the diagram
Emedastine